Pathway figure: Myc and Ca2+signaling events downstream of the pre-BCR/BCR
Paper: Myc stimulates B lymphocyte differentiation and amplifies calcium signaling. Tania Habib, et al. J Cell Biol. 2007 Nov 19;179(4):717-731. PMC2080907, F8
Automatic matches of the figure's words to Homo sapiens gene names (unchecked): BCR, BLK, BIK, LYN, FYN, SYK, TEC, BTK, MYC, PLCG2, IGH

Caption: Model of Myc and Ca2+signaling events downstream of the pre-BCR/BCR. Engagement of the pre-BCR/BCR results in the recruitment of Src family kinases (Blk, Lyn, and Fyn), phosphorylation of the Igα–Igβ complex, and formation of a Ca2+signaling module containing SLP-65, PI3K, Btk/Tec, and PLCγ. Full activation of PLCγ by Btk results in IP3-mediated Ca2+ release from the ER, resulting in activation of the Cn–NFAT signaling pathway. PKCβ activation by Ca2+ and DAG leads to the nuclear translocation of NF-κB and the induction of myc expression. Our results implicate Myc in amplifying [Ca2+]i by decreasing PMCA4-mediated Ca2+ efflux, thereby promoting optimal NFAT-dependent proliferation, differentiation, and immunogenic B cell responses. Induction of low level Ca2+ signals or Myc signaling alone results in a tolerogenic and/or apoptotic response, whereas Myc activation together with sustained Ca2+/NFAT signals or constitutive Myc signaling alone promotes B cell activation/differentiation or tumorigenesis.
